Automatic matches of the figure's words to Homo sapiens gene names (unchecked): S100A16, MST1, LATS1, CUL4A

Caption: A model of the regulator mechanism of S100A16 in Glioma. Left half represents the Hippo signaling cascades in state “on” that block YAP entry to the nucleus. Right half indicates that S100A16 lead to Hippo signaling pathway in state “Off”, showing the inactivation of MOB phosphorylation, the promotion of CULA4-mediated LATS1 ubiquitination for proteasomal degradation, which results in YAP activation and glioma tumorigenesis.
Paper: S100 Calcium Binding Protein A16 Promotes Cell Proliferation by triggering LATS1 ubiquitin degradation mediated by CUL4A ligase to inhibit Hippo pathway in Glioma development. Yifang Hu, et al. Int J Biol Sci. 2023;19(7). PMC10158029, F12
Pathway figure: The regulator mechanism of S100A16 in Glioma
